Reaction class: C1a-C1a:C1c+*-*+C2c:*-*; C1a-C1b:*-O2b:C1c-C2b; C1c-C2b:C1a-*:C1a+C2y-C1b+C2c; C2x-C1b:*-*:C1x+C2y-C1b+C2c; C2x-C2a:C2y-*:C2y-C2y; C2y-C2c:C2x+*-*+C1a:C1c+C2x-C2b+C1b
KEGG reaction class RC01496 (atom-type changes at the reaction centre, the different atoms and the matched atoms)

[Substrate-product pairs]
  Levopimaradiene / Copalyl diphosphate

[Reactions]
  Copalyl diphosphate <=> Levopimaradiene + Diphosphate (R06302)

[Pathways]
  Diterpenoid biosynthesis (rn00904)
  Biosynthesis of secondary metabolites (rn01110)

[Orthologs]
  levopimaradiene/copalyl diphosphate synthase [EC:4.2.3.32 5.5.1.12] (K14041)
  levopimaradiene/neoabietadiene/copalyl diphosphate synthase [EC:4.2.3.32 4.2.3.132 5.5.1.12] (K19571)
